Automatic matches of the figure's words to Homo sapiens gene names (unchecked): BRWD3

Caption: Pathogen-encoded miRNAs regulating insect immunity. Pathogen-derived miRNAs often translocate via extracellular vesicles (EVs) to regulate insect host immunity. Upon fungal invasion, translocated fungal miRNAs downregulate the insect Toll signaling pathway by repressing the expression of critical genes, such as Spz4, or inhibiting the peroxisome pathway, repressing the expression of the PXE16 gene. At the late stage of infection, fungi act by decreasing the expression of their miRNAs to escape the melanization process (yellow). Upon viral attacks, translocated virus-derived miRNAs act individually or synergistically to negatively regulate the expression of insect key genes (Ran, Apaf-1, etc.) by targeting their 3′UTR regions. The latter downregulation reduces host miRNAs’ production, leading to viral replication and proliferation (purple). However, the figure does not show the bacterial-derived miRNAs due to missing data on their role in insect–bacterium interaction.
Paper: Advances in the Immune Regulatory Role of Non-Coding RNAs (miRNAs and lncRNAs) in Insect-Pathogen Interactions. Ulrich Aymard Ekomi Moure, et al. Front Immunol. 2022;13:856457. PMC9020863, F6
Pathway figure: Advances in the Immune Regulatory Role of Non-Coding RNAs (miRNAs and lncRNAs) in Insect-Pathogen Interactions
